Automatic matches of the figure's words to Homo sapiens gene names (unchecked): DNA2, BLM, EXO1, ATM, MDC1, ATRIP, TOPBP1, ATR, BRCA2, BRCA1
Automatic matches of the figure's words to Mus musculus gene names (unchecked): Dna2, Blm, Exo1, Atm, Mdc1, Atrip, Topbp1, Atr, Brca2, Brca1

Caption: Activation of DNA damage checkpoint and cell cycle arrest in mammalian cells. The DSBs in mammalian cells are recognized by MRN complex and processed with the help of CtIP, EXO1, BLM, and DNA2 proteins to generate 3′ ssDNA extension. This results in the recruitment and activation of ATM/ATR kinase and subsequently, the activation of CHK/CHK2 kinases. The activated kinases then inhibit the effectors required for the onset of mitosis, thus causing cells to arrest in G2. In addition, ATR/ATM/CHK1/CHK2 kinases stabilize p53 which help in the imposition of G2 arrest. P53 also activates apoptotic pathway in certain cellular contexts. As in yeast, the activation of checkpoint effectors in mammalian cells also trigger the DNA repair pathways.
Paper: DNA damage checkpoint execution and the rules of its disengagement. Candice Qiu Xia Yam, et al. Front Cell Dev Biol. 2022;10:1020643. PMC9582513, F3
Pathway figure: DNA damage checkpoint execution and the rules of its disengagement
